Binding of antagonist to glucocorticoid hormone receptor
Key event 2217, AOP-Wiki

Level of organisation: Molecular
Downstream events: Antagonism, Glucocorticoid hormone receptor

Part of:
- Reduced oligodendrocyte differentiation during neurodevelopment leading to impaired learning and memory (AOP 525, as molecular initiating event)